Reaction catalysed:
- ATP + H2O + 4 H(+)(in) = ADP + phosphate + 5 H(+)(out)
Rhea reactions: ATP + H2O + 4 H(+)(in) = ADP + phosphate + 5 H(+)(out) (RHEA:57720)
Cofactors recorded on its proteins: Mg(2+) (1)

Swiss-Prot proteins (2150 in 1144 organisms):
- Acaryochloris marina (strain MBIC 11017): atpA1 (B0BZL2), atpA2 (A8ZNS4), atpD (A8ZNR6)
- Acetabularia acetabulum (Mermaid's wine glass) (Acetabularia mediterranea): Q38676, Q38677
- Acetivibrio thermocellus (strain ATCC 27405 / DSM 1237 / JCM 9322 / NBRC 103400 / NCIMB 10682 / NRRL B-4536 / VPI 7372) (Clostridium thermocellum): atpA (A3DIM7), atpD (A3DIM9), atpA (A3DHP0)
- Acholeplasma laidlawii (strain PG-8A): atpA (A9NGW4), atpD (A9NGW2)
- Acidiphilium cryptum (strain JF-5): atpA (A5FZ52), atpD (A5FZ54)
- Acidithiobacillus ferridurans: atpA (P41167), atpD (P41168)
- Acidithiobacillus ferrooxidans (strain ATCC 23270 / DSM 14882 / CIP 104768 / NCIMB 8455) (Ferrobacillus ferrooxidans (strain ATCC 23270)): atpA (B7JB86)
- Acidithiobacillus ferrooxidans (strain ATCC 53993 / BNL-5-31) (Leptospirillum ferrooxidans (ATCC 53993)): atpA (B5ER44)
- Acidobacterium capsulatum (strain ATCC 51196 / DSM 11244 / BCRC 80197 / JCM 7670 / NBRC 15755 / NCIMB 13165 / 161): atpA (C1F3N8), atpD (C1F3N6)
- Acidothermus cellulolyticus (strain ATCC 43068 / DSM 8971 / 11B): atpA (A0LSL4), atpD (A0LSL6)
- Acidovorax ebreus (strain TPSY) (Diaphorobacter sp. (strain TPSY)): atpA (B9MBA1), atpD (B9MBA3)
- Acidovorax sp. (strain JS42): atpA (A1W2T5), atpD (A1W2T7)
- Acinetobacter baumannii (strain AB0057): atpA (B7I1W2), atpD (B7I1W4)
- Acinetobacter baumannii (strain AB307-0294): atpA (B7H296), atpD (B7H294)
- Acinetobacter baumannii (strain ACICU): atpA (B2I100), atpD (B2I102)
- Acinetobacter baumannii (strain ATCC 17978 / DSM 105126 / CIP 53.77 / LMG 1025 / NCDC KC755 / 5377): atpA (A3M142), atpD (A3M144)
- Acinetobacter baumannii (strain AYE): atpA (B0VBP5), atpD (B0VBP3)
- Acinetobacter baumannii (strain SDF): atpD (B0VNK4)
- Acinetobacter baylyi (strain ATCC 33305 / BD413 / ADP1): atpA (Q6FFK2), atpD (Q6FFK0)
- Acorus calamus (Sweet flag): atpA (Q3V549), atpB (Q3V527)
- Acorus calamus var. americanus (American sweet flag) (Acorus americanus): atpA (A9LYH0)
- Acrocomia aculeata (Macaw palm) (Cocos aculeata): atpB (Q7HDI4)
- Actinidia deliciosa (Kiwi): ATPB (P43395)
- Actinobacillus pleuropneumoniae serotype 3 (strain JL03): atpA (B0BRX4), atpD (B0BRX2)
- Actinobacillus pleuropneumoniae serotype 5b (strain L20): atpA (A3N2U6), atpD (A3N2U4)
- Actinobacillus pleuropneumoniae serotype 7 (strain AP76): atpA (B3H2P5), atpD (B3H2P3)
- Actinobacillus succinogenes (strain ATCC 55618 / DSM 22257 / CCUG 43843 / 130Z): atpA (A6VL59), atpD (A6VL57)
- Adiantum capillus-veneris (Maidenhair fern): atpA (Q85FN4), atpB (O03062)
- Adiantum raddianum (Maidenhair fern): atpB (O03064)
- Aedes aegypti (Yellowfever mosquito) (Culex aegypti): VhaA (O16109)
- Aedes albopictus (Asian tiger mosquito) (Stegomyia albopicta): VhaA (Q2TJ56)
- Aegilops columnaris (Goatgrass) (Triticum columnare): atpB (P62626)
- Aegilops crassa (Persian goatgrass) (Triticum crassum): atpB (P62614)
- Aeromonas hydrophila subsp. hydrophila (strain ATCC 7966 / DSM 30187 / BCRC 13018 / CCUG 14551 / JCM 1027 / KCTC 2358 / NCIMB 9240 / NCTC 8049): atpA (A0KQY0), atpD (A0KQX8)
- Aeromonas salmonicida (strain A449): atpA (A4STP5), atpD (A4STP3)
- Aeropyrum pernix (strain ATCC 700893 / DSM 11879 / JCM 9820 / NBRC 100138 / K1): atpA (Q9YF35)
- Aethionema cordifolium (Lebanon stonecress): atpA (A4QJA0), atpB (A4QJC2)
- Aethionema grandiflorum (Persian stone-cress): atpA (A4QJI4), atpB (A4QJK6)
- Afipia carboxidovorans (strain ATCC 49405 / DSM 1227 / KCTC 32145 / OM5) (Oligotropha carboxidovorans): atpA (B6JD06), atpD (B6JD09)
- Agapanthus africanus (Lily of the Nile) (Crinum africanum): atpB (Q95DR6)
- Agrobacterium fabrum (strain C58 / ATCC 33970) (Agrobacterium tumefaciens (strain C58)): atpA (Q8UC74), atpD (Q8UC76), fliI (O34171)
- Agrostis stolonifera (Creeping bentgrass): atpA (A1EA05), atpB (A1EA15)
- Albidiferax ferrireducens (strain ATCC BAA-621 / DSM 15236 / T118) (Rhodoferax ferrireducens): atpA1 (Q223D4), atpA2 (Q21Z99), atpD1 (Q223D6), atpD2 (Q21ZA6)
- Albuca bracteata (False sea onion) (Ornithogalum longebracteatum): atpB (Q9TMQ4)
- Alcanivorax borkumensis (strain ATCC 700651 / DSM 11573 / NCIMB 13689 / SK2): atpA (Q0VKX2), atpD (Q0VKX4)
- Aliarcobacter butzleri (strain RM4018) (Arcobacter butzleri): atpA (A8EV72), atpD (A8EV70)
- Aliivibrio fischeri (strain ATCC 700601 / ES114) (Vibrio fischeri): atpA (Q5E1N5), atpD (Q5E1N7)
- Aliivibrio fischeri (strain MJ11) (Vibrio fischeri): atpA (B5FCZ3), atpD (B5FCZ1)
- Aliivibrio salmonicida (strain LFI1238) (Vibrio salmonicida (strain LFI1238)): atpA (B6EHT9), atpD (B6EHG4)
- Alkalihalophilus pseudofirmus (strain ATCC BAA-2126 / JCM 17055 / OF4) (Bacillus pseudofirmus): atpA (P22477), atpD (P22478)
- Alkalilimnicola ehrlichii (strain ATCC BAA-1101 / DSM 17681 / MLHE-1): atpA (Q0A4M6), atpD (Q0A4M8)
- Alkaliphilus metalliredigens (strain QYMF): atpA (A6TK63), atpD (A6TK65)
- Alkaliphilus oremlandii (strain OhILAs) (Clostridium oremlandii (strain OhILAs)): atpA (A8MJW1), atpD (A8MJV9)
- Allostigmatella aurantiaca (Stigmatella aurantiaca): atpD (P42469)
- Alteromonas mediterranea (strain DSM 17117 / CIP 110805 / LMG 28347 / Deep ecotype): atpA (B4RS83), atpD (B4RS81)
- Amborella trichopoda: atpA (Q70XV0), atpB (Q70XZ6)
- Amoebophilus asiaticus (strain 5a2): atpA (B3EU98), atpD (B3EST8)
- Anaeromyxobacter dehalogenans (strain 2CP-C): atpA (Q2IHQ9), atpD (Q2IHQ2), atpA (Q2IQ95)
- Anaeromyxobacter dehalogenans (strain ATCC BAA-258 / DSM 21875 / 2CP-1): atpA (B8JCV2), atpA (B8JE35)
- Anaeromyxobacter sp. (strain Fw109-5): atpA (A7HIX9), atpD (A7HIX7), atpA (A7HDG9)
- Anaeromyxobacter sp. (strain K): atpA (B4UKF2), atpA (B4UH39)
- Anaplasma marginale (strain Florida): atpA (B9KH09)
- Anaplasma marginale (strain St. Maries): atpA (Q5P9M4), atpD (Q5PAN2)
- Anaplasma phagocytophilum (strain HZ): atpA (Q2GIG2), atpD (Q2GKK8)
- Aneura mirabilis (Parasitic liverwort) (Cryptothallus mirabilis): atpA (B0YPM5), atpB (B0YPN7)
- Angiopteris evecta (Mule's foot fern) (Polypodium evectum): atpA (A2T317), atpB (A2T340)
- Angiopteris lygodiifolia (Turnip fern): atpB (P28250)
- Anopheles gambiae (African malaria mosquito): Vha68-2 (Q5TTG1)
- Anoxybacillus flavithermus (strain DSM 21510 / WK1): atpA (B7GMF5), atpD (B7GMF3)
- Anthoceros angustus (Hornwort) (Anthoceros formosae): atpA (Q85AU2), atpB (Q31794)
- Antithamnion sp. (Red alga): atpA (Q02848)
- Aquifex aeolicus (strain VF5): atpA (O66907), atpD (O67828), fliI (O67531)
- Aquifex pyrophilus: atpD (O50292)
- Arabidopsis thaliana (Mouse-ear cress): atpA (P56757), At5g08670 (P83483), At5g08690 (P83484), At5g08680 (Q9C5A9), atpB (P19366), VHA-A (O23654), YMF19 (P93303)
- Arabis hirsuta (Hairy rock-cress) (Turritis hirsuta): atpA (A4QK03), atpB (A4QK25)
- Archaeoglobus fulgidus (strain ATCC 49558 / DSM 4304 / JCM 9628 / NBRC 100126 / VC-16): atpA (O29101)
- Aristolochia macrophylla (Dutchman's pipe vine) (Isotrema macrophyllum): atpB (Q9MRV8)
- Aromatoleum aromaticum (strain DSM 19018 / LMG 30748 / EbN1) (Azoarcus sp. (strain EbN1)): atpA (Q5P4E4), atpD (Q5P4E2)
- Arthrobacter sp. (strain FB24): atpA (A0JY66), atpD (A0JY64)
- Asarum canadense (Wild ginger): atpB (O98766)
- Aspergillus terreus (strain NIH 2624 / FGSC A1156): ctvE (Q0C9L8)
- Aspidistra elatior (Cast-iron plant) (Barroom plant): atpB (Q95AF8)
- Asplenium nidus (Bird's nest fern): atpB (O03063)
- Atropa belladonna (Belladonna) (Deadly nightshade): atpA (Q8S8Y3), atpB (Q8S8W8)
- Azoarcus olearius: atpA (A1K1S0), atpD (A1K1S2)
- Azobacteroides pseudotrichonymphae genomovar. CFP2: atpA (B6YR06), atpD (B6YQC5)
- Azorhizobium caulinodans (strain ATCC 43989 / DSM 5975 / JCM 20966 / LMG 6465 / NBRC 14845 / NCIMB 13405 / ORS 571): atpA (A8HS15), atpD (A8HS10)
- Bacillus anthracis: atpA (Q81JZ3), atpD (Q81JZ5)
- Bacillus anthracis (strain A0248): atpA (C3P1F6), atpD (C3P1F4)
- Bacillus anthracis (strain CDC 684 / NRRL 3495): atpA (C3LFI1), atpD (C3LFH9)
- Bacillus caldotenax: atpD (P41009)
- Bacillus cereus (strain 03BB102): atpA (C1F0N0), atpD (C1F0M8)
- Bacillus cereus (strain AH187): atpA (B7HY67), atpD (B7HY64)
- Bacillus cereus (strain AH820): atpA (B7JGN2), atpD (B7JGN0)
- Bacillus cereus (strain ATCC 10987 / NRS 248): atpA (Q72XE6), atpD (Q72XE8)
- Bacillus cereus (strain ATCC 14579 / DSM 31 / CCUG 7414 / JCM 2152 / NBRC 15305 / NCIMB 9373 / NCTC 2599 / NRRL B-3711): atpA (Q814W0), atpD (Q814W2)
- Bacillus cereus (strain B4264): atpA (B7HFK4), atpD (B7HFK1)
- Bacillus cereus (strain G9842): atpA (B7IQW0), atpD (B7IQV8)
- Bacillus cereus (strain Q1): atpA (B9IRT9), atpD (B9IRT7)
- Bacillus cereus (strain ZK / E33L): atpA (Q630U1), atpD (Q630U3)
- Bacillus cytotoxicus (strain DSM 22905 / CIP 110041 / 391-98 / NVH 391-98): atpA (A7GV58), atpD (A7GV56)
- Bacillus licheniformis (strain ATCC 14580 / DSM 13 / JCM 2505 / CCUG 7422 / NBRC 12200 / NCIMB 9375 / NCTC 10341 / NRRL NRS-1264 / Gibson 46): atpA (Q65DX2), atpD (Q65DX4)
- Bacillus mycoides (strain KBAB4) (Bacillus weihenstephanensis): atpA (A9VSA5), atpD (A9VSA3)
- Bacillus pumilus (strain SAFR-032): atpA (A8FIB4), atpD (A8FIB2)
- Bacillus sp. (strain PS3): atpA (P09219), atpD (P07677)
- Bacillus subtilis (strain 168): atpA (P37808), atpD (P37809), fliI (P23445)
- Bacillus thuringiensis (strain Al Hakam): atpA (A0RL97), atpD (A0RL95)
- Bacillus thuringiensis subsp. konkukian (strain 97-27): atpA (Q6HAX7), atpD (Q6HAY0)
- Bacillus velezensis (strain DSM 23117 / BGSC 10A6 / LMG 26770 / FZB42) (Bacillus amyloliquefaciens subsp. plantarum): atpA (A7Z9Q2), atpD (A7Z9Q0)
- Bacteroides fragilis (strain ATCC 25285 / DSM 2151 / CCUG 4856 / JCM 11019 / LMG 10263 / NCTC 9343 / Onslow / VPI 2553 / EN-2): atpA (Q5LD82), atpD (Q5LD89)
- Bacteroides fragilis (strain YCH46): atpA (Q64UA4), atpD (P13356)
- Bacteroides thetaiotaomicron (strain ATCC 29148 / DSM 2079 / JCM 5827 / CCUG 10774 / NCTC 10582 / VPI-5482 / E50): atpA (Q8A9U7), atpD (Q8A9V4)
- Balaka seemannii: atpB (Q7HHX1)
- Barbarea verna (Land cress) (Erysimum vernum): atpA (A4QK90), atpB (A4QKB2)
- Barnardia japonica (Chinese squill) (Scilla scilloides): atpB (Q85V24)
- Bartonella bacilliformis (strain ATCC 35685 / KC583 / Herrer 020/F12,63): atpA (A1UR47), atpD (A1UR49)
- Bartonella henselae (strain ATCC 49882 / DSM 28221 / CCUG 30454 / Houston 1) (Rochalimaea henselae): atpA (Q6G1W7), atpD (Q6G1W9)
- Bartonella quintana (strain Toulouse) (Rochalimaea quintana): atpA (Q6FYM1), atpD (Q6FYM3)
- Bartonella tribocorum (strain DSM 28219 / CCUG 45778 / CIP 105476 / IBS 506): atpA (A9IYX0), atpD (A9IYW6)
- Baumannia cicadellinicola subsp. Homalodisca coagulata: atpA (Q1LTV2), atpD (Q1LTV4)
- Bdellovibrio bacteriovorus (strain ATCC 15356 / DSM 50701 / NCIMB 9529 / HD100): atpA (Q6MGM5), atpD (Q6MGM7)
- Beaucarnea recurvata (Elephant-foot tree): atpB (Q9TMV0)
- Beta vulgaris (Sugar beet): ATP9 (P14571), atpB (Q4PLI6), Q39442
- Beutenbergia cavernae (strain ATCC BAA-8 / DSM 12333 / CCUG 43141 / JCM 11478 / NBRC 16432 / NCIMB 13614 / HKI 0122): atpA (C5C1U6)
- Bifidobacterium adolescentis (strain ATCC 15703 / DSM 20083 / NCTC 11814 / E194a): atpA (A1A3C7), atpD (A1A3C5)
- Bifidobacterium animalis subsp. lactis (strain AD011): atpA (B8DWS4), atpD (B8DWS2)
- Bifidobacterium longum (strain DJO10A): atpA (B3DTV2), atpD (B3DTV0)
- Bifidobacterium longum (strain NCC 2705): atpA (Q8G7B1), atpD (Q8G7B3)
- Bifidobacterium longum subsp. infantis (strain ATCC 15697 / DSM 20088 / JCM 1222 / NCTC 11817 / S12): atpA (B7GTZ1), atpD (B7GTZ3)
- Bigelowiella natans (Pedinomonas minutissima) (Chlorarachnion sp. (strain CCMP621)): atpA (Q06J68), atpB (Q06J29)
- Blechnum occidentale (Hammock fern): atpB (O03066)
- Blochmanniella floridana: atpA (Q7VQV8), atpD (Q7VQV6)
- Blochmanniella pennsylvanica (strain BPEN): atpA (Q494C5), atpD (Q494C3)
- Bordetella avium (strain 197N): atpA (Q2KU34), atpD (Q2KU36)
- Bordetella bronchiseptica (strain ATCC BAA-588 / NCTC 13252 / RB50) (Alcaligenes bronchisepticus): atpA (Q7WEM7), atpD (Q7WEM9)
- Bordetella parapertussis (strain 12822 / ATCC BAA-587 / NCTC 13253): atpA (Q7W3A8), atpD (Q7W3B0)
- Bordetella pertussis (strain Tohama I / ATCC BAA-589 / NCTC 13251): atpA (Q7VU46), atpD (Q7VU44)
- Bordetella petrii (strain ATCC BAA-461 / DSM 12804 / CCUG 43448 / CIP 107267 / Se-1111R): atpA (A9HY40), atpD (A9HY42)
- Borrelia duttonii (strain Ly): atpA (B5RLG8)
- Borrelia garinii subsp. bavariensis (strain ATCC BAA-2496 / DSM 23469 / PBi) (Borreliella bavariensis): atpA (Q662R8)
- Borrelia hermsii (strain HS1 / DAH): atpA (B2S1S8)
- Borrelia recurrentis (strain A1): atpA (B5RQS2)
- Borrelia turicatae (strain 91E135): atpA (A1QYP3)
- Borreliella afzelii (strain PKo) (Borrelia afzelii): atpA (Q0SP70)
- Borreliella burgdorferi (strain ATCC 35210 / DSM 4680 / CIP 102532 / B31) (Borrelia burgdorferi): fliI (P52607), atpA (O51121)
- Borreliella burgdorferi (strain ZS7) (Borrelia burgdorferi): atpA (B7J127)
- Bos taurus (Bovine): ATP5F1B (P00829), ATP6V1A (P31404)
- Bowiea volubilis (Climbing onion) (Ophiobostryx volubilis): atpB (Q85V57)
- Brachyspira hyodysenteriae (strain ATCC 49526 / WA1): atpA (C0QW65)
- Bradyrhizobium diazoefficiens (strain JCM 10833 / BCRC 13528 / IAM 13628 / NBRC 14792 / USDA 110): atpA (Q89X72), atpD (Q89X74)
- Bradyrhizobium sp. (strain BTAi1 / ATCC BAA-1182): atpA (A5E948), atpD1 (A5E950), atpD2 (A5EBX1)
- Bradyrhizobium sp. (strain ORS 278): atpA (A4YKD8), atpD (A4YKE0)
- Brasenia schreberi (Water shield): atpB (Q9MRR9)
- Brassica campestris (Field mustard): atpB (P83505)
- Brassica napus (Rape): atpB (Q9MS49), Q39291, YMF19 (Q03152)
- Brevibacillus brevis (strain 47 / JCM 6285 / NBRC 100599): atpA (C0Z778), atpD (C0Z776)
- Brimeura amethystina (Spanish hyacinth) (Hyacinthus amethystinus): atpB (Q85V27)
- Brucella abortus (strain 2308): atpA (Q2YLI5), atpD (Q2YLE6)
- Brucella abortus (strain S19): atpA (B2S7M5)
- Brucella abortus biovar 1 (strain 9-941): atpA (Q57B86), atpD (Q57B88)
- Brucella anthropi (strain ATCC 49188 / DSM 6882 / CCUG 24695 / JCM 21032 / LMG 3331 / NBRC 15819 / NCTC 12168 / Alc 37) (Ochrobactrum anthropi): atpA (A6WXW9), atpD (A6WXX1)
- Brucella canis (strain ATCC 23365 / NCTC 10854 / RM-666): atpA (A9M839), atpD (A9M837)
- Brucella melitensis biotype 1 (strain ATCC 23456 / CCUG 17765 / NCTC 10094 / 16M): atpA (Q8YJ37), atpD (Q8YJ35)
- Brucella melitensis biotype 2 (strain ATCC 23457): atpA (C0RF52)
- Brucella ovis (strain ATCC 25840 / 63/290 / NCTC 10512): atpA (A5VSE3), atpD (A5VSE1)
- Brucella suis (strain ATCC 23445 / NCTC 10510): atpA (A9WWS4), atpD (A9WWS2)
- Brucella suis biovar 1 (strain 1330): atpA (Q8FYR3), atpD (Q8FYR5)
- Bryopsis maxima (Green alga): atpA (P26965)
- Buchnera aphidicola subsp. Acyrthosiphon pisum (strain 5A): atpA (B8D8H1), atpD (B8D8H3)
- Buchnera aphidicola subsp. Acyrthosiphon pisum (strain APS) (Acyrthosiphon pisum symbiotic bacterium): atpA (P57122), atpD (P57124), fliI (P57178)
- Buchnera aphidicola subsp. Acyrthosiphon pisum (strain Tuc7): atpA (B8D6S5), atpD (B8D6S7)
- Buchnera aphidicola subsp. Baizongia pistaciae (strain Bp): atpA (Q89B41), atpD (Q89B39), fliI (Q89AZ7)
- Buchnera aphidicola subsp. Schizaphis graminum (strain Sg): atpA (O51874), atpD (Q07232), fliI (Q8KA42)
- Burkholderia ambifaria (strain ATCC BAA-244 / DSM 16087 / CCUG 44356 / LMG 19182 / AMMD) (Burkholderia cepacia (strain AMMD)): atpA (Q0BJL7), atpD (Q0BJL5)
- Burkholderia ambifaria (strain MC40-6): atpA (B1YQL2), atpD (B1YQL4)
- Burkholderia cenocepacia (strain ATCC BAA-245 / DSM 16553 / LMG 16656 / NCTC 13227 / J2315 / CF5610) (Burkholderia cepacia (strain J2315)): atpA (B4EEY7), atpD (B4EEY9)
- Burkholderia cenocepacia (strain HI2424): atpA (A0K2Y1), atpD (A0K2Y3)
- Burkholderia cepacia (Pseudomonas cepacia): atpD (P42468)
- Burkholderia lata (strain ATCC 17760 / DSM 23089 / LMG 22485 / NCIMB 9086 / R18194 / 383): atpA (Q39KX8), atpD (Q39KX6)
- Burkholderia mallei (strain ATCC 23344): atpA1 (Q62FR7), atpA2 (Q62EB0), atpD1 (Q62FR5), atpD2 (Q62EB7)
- Burkholderia mallei (strain NCTC 10229): atpA (A2S6K0), atpD (A2S6J8)
- Burkholderia mallei (strain NCTC 10247): atpA1 (A3MQJ7), atpA2 (A3MAS4), atpD1 (A3MQJ9), atpD2 (A3MAR7)
- Burkholderia mallei (strain SAVP1): atpA1 (A1V8T3), atpA2 (A1UY41), atpD1 (A1V8T1), atpD2 (A1UY34)
- Burkholderia multivorans (strain ATCC 17616 / 249): atpA (A9AJG2), atpD (A9AJG4)
- Burkholderia orbicola (strain AU 1054): atpA (Q1BRA8), atpD (Q1BRB0)
- Burkholderia orbicola (strain MC0-3): atpA (B1JSV5), atpD (B1JSV7)
- Burkholderia pseudomallei (strain 1106a): atpA1 (A3P0Z2), atpA2 (A3P8L5), atpD1 (A3P0Z0), atpD2 (A3P8M2)
- Burkholderia pseudomallei (strain 1710b): atpA1 (Q3JXV6), atpA2 (Q3JJP7), atpD1 (Q3JXV8), atpD2 (Q3JJN9)
- Burkholderia pseudomallei (strain 668): atpA1 (A3NF42), atpA2 (A3NN58), atpD1 (A3NF40), atpD2 (A3NN65)
- Burkholderia pseudomallei (strain K96243): atpA1 (Q63PH8), atpA2 (Q63IX0), atpD1 (Q63PI0), atpD2 (Q63IW3)
- Burkholderia thailandensis (strain ATCC 700388 / DSM 13276 / CCUG 48851 / CIP 106301 / E264): atpA1 (Q2STE7), atpA2 (Q2T873), atpD1 (Q2STE9), atpD2 (Q2T880)
- Burkholderia vietnamiensis (strain G4 / LMG 22486) (Burkholderia cepacia (strain R1808)): atpA (A4JA33), atpD (A4JA35)
- Buxus microphylla (Littleleaf boxwood) (Japanese boxwood): atpA (A6MM21), atpB (A6MM43)
- Caenorhabditis briggsae: vha-13 (Q61VZ4)
- Caenorhabditis elegans: atp-2 (P46561), vha-13 (Q9XW92)
- Calamus usitatus (Palm tree): atpB (Q9MU82)
- Caldanaerobacter subterraneus subsp. tengcongensis (strain DSM 15242 / JCM 11007 / NBRC 100824 / MB4) (Thermoanaerobacter tengcongensis): atpA (Q8RC17), atpD (Q8RC15)
- Caldicellulosiruptor bescii (strain ATCC BAA-1888 / DSM 6725 / KCTC 15123 / Z-1320) (Anaerocellum thermophilum): atpD (B9MS68)
- Caldicellulosiruptor saccharolyticus (strain ATCC 43494 / DSM 8903 / Tp8T 6331): atpD (A4XKX0)
- Calycanthus floridus (Eastern sweetshrub): atpB (Q9MRQ5)
- Calycanthus floridus var. glaucus (Eastern sweetshrub) (Calycanthus fertilis var. ferax): atpA (Q7YJY4), atpB (Q7YJW5)
- Calystegia sepium (Hedge bindweed) (Convolvulus sepium): atpB (Q8MBM4)
- Campylobacter concisus (strain 13826): atpA (A7ZC35), atpD (A7ZC37)
- Campylobacter curvus (strain 525.92): atpA (A7H019), atpD (A7H017)
- Campylobacter fetus subsp. fetus (strain 82-40): atpA (A0RR28), atpD (A0RR26)
- Campylobacter hominis (strain ATCC BAA-381 / DSM 21671 / CCUG 45161 / LMG 19568 / NCTC 13146 / CH001A): atpA (A7I175), atpD (A7I177)
- Campylobacter jejuni (strain RM1221): atpA (Q5HX61), atpD (Q5HX59)
- Campylobacter jejuni subsp. doylei (strain ATCC BAA-1458 / RM4099 / 269.97): atpA (A7H1H9), atpD (A7H1I1)
- Campylobacter jejuni subsp. jejuni serotype O:2 (strain ATCC 700819 / NCTC 11168): atpA (Q9PJ21), atpD (Q0PC30)
- Campylobacter jejuni subsp. jejuni serotype O:23/36 (strain 81-176): atpA (A1VXI8), atpD (A1VXJ0)
- Campylobacter jejuni subsp. jejuni serotype O:6 (strain 81116 / NCTC 11828): atpA (A8FJR0), atpD (A8FJR2)
- Campylobacter lari (strain RM2100 / D67 / ATCC BAA-1060): atpA (B9KES1), atpD (B9KES3)
- Candida albicans (strain SC5314 / ATCC MYA-2876) (Yeast): TFP1 (Q5AJB1)
- Candida tropicalis (Yeast): VMA1 (P38078)
- Canella winterana (Wild cinnamon) (Laurus winterana): atpB (Q9MRM0)
- Canis lupus familiaris (Dog) (Canis familiaris): ATP5F1B (P99504)
- Capsella bursa-pastoris (Shepherd's purse) (Thlaspi bursa-pastoris): atpA (A4QKH7), atpB (A4QKJ9)
- Carboxydothermus hydrogenoformans (strain ATCC BAA-161 / DSM 6008 / Z-2901): atpA (Q3A944), atpD (Q3A946)
- Carica papaya (Papaya): atpA (B1A920), atpB (B1A942)
- Carsonella ruddii (strain PV): atpA (Q05FY3), atpD (Q05FY1)
- Caryota mitis (Burmese fishtail palm): atpB (Q9MU81)
- Castanea sativa (Sweet chestnut): atpB (Q6QBP2)
- Caulobacter sp. (strain K31): atpA (B0T338), atpD (B0T335)
- Caulobacter vibrioides (strain ATCC 19089 / CIP 103742 / CB 15) (Caulobacter crescentus): atpA (Q9A2V7), atpD (Q9A2V9), fliI (P0CAT8)
- Caulobacter vibrioides (strain NA1000 / CB15N) (Caulobacter crescentus): atpA (B8H5I2), fliI (B8H363)
- Cellulophaga lytica (Cytophaga lytica): atpD (P13357)
- Cellvibrio japonicus (strain Ueda107) (Pseudomonas fluorescens subsp. cellulosa): atpA (B3PIS9), atpD (B3PIS7)
- Cenarchaeum symbiosum (strain A): atpA (A0RXK1)
- Ceratophyllum demersum (Rigid hornwort) (Coontail): atpA (A8SE59), atpB (A8SEB0)
- Cereibacter sphaeroides (strain ATCC 17023 / DSM 158 / JCM 6121 / CCUG 31486 / LMG 2827 / NBRC 12203 / NCIMB 8253 / ATH 2.4.1.) (Rhodobacter sphaeroides): atpA2 (Q3HKH9), atpA (Q3J433), atpD1 (Q3J431), atpD2 (Q3HKH4)
- Cereibacter sphaeroides (strain ATCC 17025 / ATH 2.4.3) (Rhodobacter sphaeroides): atpA (A4WUM9), atpD (A4WUM7)
- Cereibacter sphaeroides (strain ATCC 17029 / ATH 2.4.9) (Rhodobacter sphaeroides): atpA1 (A3PIB7), atpA2 (A3PS65), atpD1 (A3PIB9), atpD2 (A3PS59)
- Cereibacter sphaeroides (strain KD131 / KCTC 12085) (Rhodobacter sphaeroides): atpA (B9KPI6)
- Chaetosphaeridium globosum (Charophycean green alga) (Herposteiron globosum): atpA (Q8MA05), atpB (Q8SLY2)
- Chamaedorea seifrizii (Bamboo palm): atpB (Q9MU80)
- Chamaerops humilis (Mediterranean fan palm): atpB (Q9BA96)
- Chara vulgaris (Common stonewort): atpA (Q1ACM8), atpB (Q1ACK1)
- Chattonella marina var. antiqua (Red tide flagellate) (Chattonella antiqua): C0HLQ4
- Chelativorans sp. (strain BNC1): atpA (Q11DD7), atpD (Q11DD5)
- Chlamydia abortus (strain DSM 27085 / S26/3) (Chlamydophila abortus): atpA (Q5L5J0)
- Chlamydia caviae (strain ATCC VR-813 / DSM 19441 / 03DC25 / GPIC) (Chlamydophila caviae): atpA (Q822J8)
- Chlamydia muridarum (strain MoPn / Nigg): atpA (Q9PK85)
- Chlamydia pneumoniae (Chlamydophila pneumoniae): atpA (Q9Z993)
- Chlamydia trachomatis serovar A (strain ATCC VR-571B / DSM 19440 / HAR-13): atpA (Q3KM54)
- Chlamydia trachomatis serovar D (strain ATCC VR-885 / DSM 19411 / UW-3/Cx): atpA (O84310)
- Chlamydia trachomatis serovar L2 (strain ATCC VR-902B / DSM 19102 / 434/Bu): atpA (B0B7M4)
- Chlamydia trachomatis serovar L2b (strain UCH-1/proctitis): atpA (B0BBT9)
- Chlamydomonas reinhardtii (Chlamydomonas smithii): atpA (P26526), ATP2 (P38482), atpB (P06541)
- Chloranthus spicatus (Chulantree) (Nigrina spicata): atpA (A6MMA7), atpB (A6MMC9)
- Chlorella vulgaris (Green alga): atpA (P56294), atpB (P32978)
- Chlorobaculum parvum (strain DSM 263 / NCIMB 8327) (Chlorobium vibrioforme subsp. thiosulfatophilum): atpD (P42465)
- Chlorobaculum tepidum (strain ATCC 49652 / DSM 12025 / NBRC 103806 / TLS) (Chlorobium tepidum): atpA (Q8KAW8), atpD1 (Q8KDL4), atpD2 (Q8KAC9)
- Chlorobium chlorochromatii (strain CaD3): atpA (Q3AUA7), atpD (Q3AP13)
- Chlorobium limicola: atpD (P35110)
- Chlorobium limicola (strain DSM 245 / NBRC 103803 / 6330): atpA (B3EHU6), atpD (B3EDQ7)
- Chlorobium luteolum (strain DSM 273 / BCRC 81028 / 2530) (Pelodictyon luteolum): atpA1 (Q3B3Z9), atpA2 (Q3B1F4), atpD1 (Q3B6W8), atpD2 (Q3B406)
- Chlorobium phaeobacteroides (strain BS1): atpA (B3EL39), atpD (B3EJK9)
- Chlorobium phaeobacteroides (strain DSM 266 / SMG 266 / 2430): atpA (A1BJF5), atpD (A1BCJ2)
- Chlorobium phaeovibrioides (strain DSM 265 / 1930) (Prosthecochloris vibrioformis (strain DSM 265)): atpA (A4SGM9), atpD (A4SC45)
- Chloroflexus aggregans (strain MD-66 / DSM 9485): atpA (B8G6G8), atpD (B8G6G6)
- Chloroflexus aurantiacus (strain ATCC 29364 / DSM 637 / Y-400-fl): atpD (B9LBM0)
- Chloroflexus aurantiacus (strain ATCC 29366 / DSM 635 / J-10-fl): atpA (A9WGS6), atpD (A9WGS4)
- Chloroherpeton thalassium (strain ATCC 35110 / GB-78): atpA (B3QWX7), atpD (B3QUP6)
- Chlorokybus atmophyticus (Soil alga): atpA (Q19VA5), atpB (Q19V65)
- Christiangramia forsetii (strain DSM 17595 / CGMCC 1.15422 / KT0803) (Gramella forsetii): atpA (A0M6G4), atpD (A0M791)
- Chromobacterium violaceum (strain ATCC 12472 / DSM 30191 / JCM 1249 / CCUG 213 / NBRC 12614 / NCIMB 9131 / NCTC 9757 / MK): atpA (Q7P097), atpD (Q7P095)
- Chromohalobacter israelensis (strain ATCC BAA-138 / DSM 3043 / CIP 106854 / NCIMB 13768 / 1H11) (Chromohalobacter salexigens): atpA (Q1QSC8), atpD (Q1QSD0)
- Cinnamomum camphora (Camphor tree) (Laurus camphora): atpB (Q9MRR1)
- Citrifermentans bemidjiense (strain ATCC BAA-1014 / DSM 16622 / JCM 12645 / Bem) (Geobacter bemidjiensis): atpA (B5EFI9), atpD (B5EFI7)
- Citrobacter koseri (strain ATCC BAA-895 / CDC 4225-83 / SGSC4696): atpA (A8ACN8), atpD (A8ACN6)
- Citrus sinensis (Sweet orange) (Citrus aurantium var. sinensis): atpA (Q09MJ3), atpB (Q09MH1)
- Citrus unshiu (Satsuma mandarin) (Citrus nobilis var. unshiu): Q9SM09
- Clavibacter michiganensis subsp. michiganensis (strain NCPPB 382): atpA (A5CQ58), atpD (A5CQ60)
- Clavibacter sepedonicus (Clavibacter michiganensis subsp. sepedonicus): atpA (B0RED6), atpD (B0RED4)
- Clostridioides difficile (strain 630) (Peptoclostridium difficile): atpA (Q180W8), atpD (Q180W5), atpA (Q184E7)
- Clostridium acetobutylicum (strain ATCC 824 / DSM 792 / JCM 1419 / IAM 19013 / LMG 5710 / NBRC 13948 / NRRL B-527 / VKM B-1787 / 2291 / W): atpA (Q9Z689), atpD (Q9Z687)
- Clostridium beijerinckii (strain ATCC 51743 / NCIMB 8052) (Clostridium acetobutylicum): atpA (A6LQH4), atpD (A6LQH6)
- Clostridium botulinum (strain 657 / Type Ba4): atpA (C3KYJ1), atpD (C3KYJ3)
- Clostridium botulinum (strain ATCC 19397 / Type A): atpA (A7FQH7), atpD (A7FQH9), atpA (A7FWQ7)
- Clostridium botulinum (strain Alaska E43 / Type E3): atpA (B2UZJ8), atpD (B2UZK0), atpA (B2UWY4)
- Clostridium botulinum (strain Eklund 17B / Type B): atpA (B2TJZ8), atpD (B2TK00), atpA (B2TP91)
- Clostridium botulinum (strain Hall / ATCC 3502 / NCTC 13319 / Type A): atpA (A5HY50), atpD (A5HY52), atpA (A5I557)
- Clostridium botulinum (strain Kyoto / Type A2): atpA (C1FQP3), atpD (C1FQP5)
- Clostridium botulinum (strain Langeland / NCTC 10281 / Type F): atpA (A7G9Q7), atpD (A7G9Q9), atpA (A7GGL4)
- Clostridium botulinum (strain Loch Maree / Type A3): atpA (B1KSS6), atpD (B1KSS8), atpA (B1KXT6)
- Clostridium botulinum (strain Okra / Type B1): atpA (B1IE32), atpD (B1IE34), atpA (B1IJM8)
- Clostridium kluyveri (strain ATCC 8527 / DSM 555 / NBRC 12016 / NCIMB 10680 / K1): atpA (A5N3H9), atpD (A5N3H7)
- Clostridium kluyveri (strain NBRC 12016): atpA (B9DX63)
- Clostridium novyi (strain NT): atpA (A0Q2Z6), atpD (A0Q2Z4), atpA (A0PZC6)
- Clostridium perfringens (strain 13 / Type A): atpA (Q8XID2), atpD (Q8XID4), atpA (Q8XJW5)
- Clostridium perfringens (strain ATCC 13124 / DSM 756 / JCM 1290 / NCIMB 6125 / NCTC 8237 / Type A): atpA (Q0TNC2), atpD (Q0TNC4), atpA (Q0TPW7)
- Clostridium perfringens (strain SM101 / Type A): atpA (Q0SQZ3), atpD (Q0SQZ5), atpA (Q0SSI2)
- Clostridium tetani (strain Massachusetts / E88): atpA1 (Q896K4), atpA2 (Q891P1)
- Cocos nucifera (Coconut palm): atpB (Q7HHW4)
- Coffea arabica (Arabian coffee): atpA (A0A320), atpB (A0A342)
- Colwellia psychrerythraea (strain 34H / ATCC BAA-681) (Vibrio psychroerythus): atpA (Q48AW2), atpD (Q48AW0)
- Convallaria majalis (Lily of the valley): atpB (Q9TMU1)
- Convolvulus arvensis (Field bindweed) (Strophocaulos arvensis): atpB (Q8MBM3)
- Coprothermobacter proteolyticus (strain ATCC 35245 / DSM 5265 / OCM 4 / BT): atpD (B5Y831)
- Corynebacterium aurimucosum (strain ATCC 700975 / DSM 44827 / CIP 107346 / CN-1) (Corynebacterium nigricans): atpA (C3PFR3), atpD (C3PFR5)
- Corynebacterium diphtheriae (strain ATCC 700971 / NCTC 13129 / Biotype gravis): atpA (Q6NHT1), atpD (Q6NHS9)
- Corynebacterium efficiens (strain DSM 44549 / YS-314 / AJ 12310 / JCM 11189 / NBRC 100395): atpA (Q8FQ22), atpD (Q8FQ20)
- Corynebacterium glutamicum (strain ATCC 13032 / DSM 20300 / JCM 1318 / BCRC 11384 / CCUG 27702 / LMG 3730 / NBRC 12168 / NCIMB 10025 / NRRL B-2784 / 534): atpA (Q79VG7), atpD (P42464)
- Corynebacterium glutamicum (strain R): atpA (A4QDH1), atpD (A4QDH3)
- Corynebacterium jeikeium (strain K411): atpA (Q4JUJ8), atpD (Q4JUK0)
- Corynebacterium kroppenstedtii (strain DSM 44385 / JCM 11950 / CIP 105744 / CCUG 35717): atpD (C4LJL4)
- Corynebacterium urealyticum (strain ATCC 43042 / DSM 7109): atpA (B1VFY5), atpD (B1VFY7)
- Coxiella burnetii (strain CbuG_Q212) (Coxiella burnetii (strain Q212)): atpA (B6J2D8)
- Coxiella burnetii (strain CbuK_Q154) (Coxiella burnetii (strain Q154)): atpA (B6J961)
- Coxiella burnetii (strain Dugway 5J108-111): atpA (A9KBF9), atpD (A9KBF7)
- Coxiella burnetii (strain RSA 331 / Henzerling II): atpA (A9NBC8), atpD (A9NBD0)
- Coxiella burnetii (strain RSA 493 / Nine Mile phase I): atpA (Q83AF7), atpD (Q83AF5)
- Cressa truxillensis (Spreading alkaliweed) (Cressa cretica var. truxillensis): atpB (Q8MBK3)
- Cronobacter sakazakii (strain ATCC BAA-894) (Enterobacter sakazakii): atpA (A7MMX1), atpD (A7MMW9)
- Crucihimalaya wallichii (Rock-cress) (Arabidopsis campestris): atpA (A4QKR6), atpB (A4QKT8)
- Cucumis sativus (Cucumber): atpA (Q2QDA3), atpB (Q4VZI5)
- Cupriavidus metallidurans (strain ATCC 43123 / DSM 2839 / NBRC 102507 / CH34) (Ralstonia metallidurans): atpA (Q1LHK8), atpD (Q1LHL0)
- Cupriavidus necator (strain ATCC 17699 / DSM 428 / KCTC 22496 / NCIMB 10442 / H16 / Stanier 337) (Ralstonia eutropha): atpA (Q0K5M5), atpD (Q0K5M7)
- Cupriavidus pinatubonensis (strain JMP 134 / LMG 1197) (Cupriavidus necator (strain JMP 134)): atpA (Q46VX8), atpD (Q46VY0)
- Cupriavidus taiwanensis (strain DSM 17343 / BCRC 17206 / CCUG 44338 / CIP 107171 / LMG 19424 / R1) (Ralstonia taiwanensis (strain LMG 19424)): atpD (B3R7L5)
- Cuscuta exaltata (Tall dodder): atpA (A8W3A9), atpB (A8W3D7)
- Cuscuta gronovii (Common dodder) (Epithymum gronovii): atpA (A7M8Y9), atpB (Q8MBG3)
- Cuscuta japonica (Japanese dodder): atpB (Q8MBG0)
- Cuscuta obtusiflora (Peruvian dodder): atpA (A8W3H5), atpB (A8W3J1)
- Cuscuta pentagona (Five-angled dodder): atpB (Q8MBG5)
- Cuscuta reflexa (Southern Asian dodder): atpA (A7M951), atpB (P30399)
- Cuscuta sandwichiana (Hawaiian dodder) (Grammica sandwichiana): atpB (Q8MBG4)
- Cutibacterium acnes (strain DSM 16379 / KPA171202) (Propionibacterium acnes): atpA (Q6A8C5), atpD (Q6A8C7)
- Cyanidioschyzon merolae (strain NIES-3377 / 10D) (Unicellular red alga): atpA (Q85FQ8), atpB (Q85FT2)
- Cyanidium caldarium (Red alga): atpA (Q9TM26), atpB (Q9TM41), P48414
- Cyanophora paradoxa: atpA (P48080), atpB (P48081)
- Cyanothece sp. (strain PCC 7425 / ATCC 29141): atpA (B8HPK1), atpD (B8HP55)
- Cycas taitungensis (Prince sago) (Cycas taiwaniana): atpA (A6H5F1), atpB (A6H5I4)
- Cyprinus carpio (Common carp): ATP5F1B (Q9PTY0)
- Cytobacillus firmus (Bacillus firmus): atpD (P25075)
- Cytophaga hutchinsonii (strain ATCC 33406 / DSM 1761 / CIP 103989 / NBRC 15051 / NCIMB 9469 / D465): atpA (Q11YP1), atpD (Q11Y90)
- Daucus carota (Wild carrot): atpA (Q0G9X7), ATPB (P37399), atpB (Q0G9V5), P09469
- Dechloromonas aromatica (strain RCB): atpA (Q477Z3), atpD (Q477Z1)
- Dehalococcoides mccartyi (strain ATCC BAA-2100 / JCM 16839 / KCTC 5957 / BAV1): atpA (A5FRQ3), atpD (A5FRQ5)
- Dehalococcoides mccartyi (strain ATCC BAA-2266 / KCTC 15142 / 195) (Dehalococcoides ethenogenes (strain 195)): atpA (Q3Z8Z4), atpD (Q3Z8Z2)
- Dehalococcoides mccartyi (strain CBDB1): atpA (Q3ZZT9), atpD (Q3ZZT7)
- Deinococcus deserti (strain DSM 17065 / CIP 109153 / LMG 22923 / VCD115): atpA (C1CXU3)
- Deinococcus geothermalis (strain DSM 11300 / CIP 105573 / AG-3a): atpA (Q1IWP3)
- Deinococcus radiodurans (strain ATCC 13939 / DSM 20539 / JCM 16871 / CCUG 27074 / LMG 4051 / NBRC 15346 / NCIMB 9279 / VKM B-1422 / R1): atpA (Q9RWG8)
- Delftia acidovorans (strain DSM 14801 / SPH-1): atpA (A9BPU5), atpD (A9BPU7)
- Dennstaedtia punctilobula (Hay-scented fern) (Nephrodium punctilobum): atpB (O03068)
- Desulfatibacillum aliphaticivorans: atpA (B8FGT6), atpD (B8FGT4)
- Desulfitobacterium hafniense (strain DSM 10664 / DCB-2): atpA (B8FZ36), atpD (B8FZ34)
- Desulfitobacterium hafniense (strain Y51): atpA (Q24MN9), atpD (Q24MP1)
- Desulforamulus reducens (strain ATCC BAA-1160 / DSM 100696 / MI-1) (Desulfotomaculum reducens): atpA (A4J9A1), atpD (A4J999)
- Desulforudis audaxviator (strain MP104C): atpA (B1I6J9), atpD (B1I6J7)
- Desulfosudis oleivorans (strain DSM 6200 / JCM 39069 / Hxd3) (Desulfococcus oleovorans): atpA (A8ZU99), atpD (A8ZUA1)
- Desulfotalea psychrophila (strain LSv54 / DSM 12343): atpA (Q6AQ12), atpD (Q6AQ10)
- Desulfovibrio desulfuricans (strain ATCC 27774 / DSM 6949 / MB): atpA (B8J437), atpD (B8J439)
- Desulfurococcus sp. (strain SY): atpA (O06504)
- Dichelobacter nodosus (strain VCS1703A): atpA (A5EXJ7), atpD (A5EXL4)
- Dicksonia antarctica (Australian tree fern): atpB (O03067)
- Dictyoglomus thermophilum (strain ATCC 35947 / DSM 3960 / H-6-12): atpA (B5YBQ0), atpD (B5YBP8)
- Dictyoglomus turgidum (strain DSM 6724 / Z-1310): atpA (B8DYT2), atpD (B8DYT0)
- Dictyostelium discoideum (Social amoeba): atp5f1b (Q55CS9), vatA (P54647)
- Dictyota dichotoma: atpB (P30158)
- Dinoroseobacter shibae (strain DSM 16493 / NCIMB 14021 / DFL 12): atpA1 (A8LN46), atpA2 (A8LJR6), atpD1 (A8LN39), atpD2 (A8LJR4)
- Dioscorea elephantipes (Elephant's foot yam) (Testudinaria elephantipes): atpA (A6MMJ2), atpB (A6MML4)
- Draba nemorosa (Woodland whitlowgrass): atpA (A4QL04), atpB (A4QL26)
- Drimys granadensis: atpA (Q06H12), atpB (Q06GZ0)
- Drosophila melanogaster (Fruit fly): ATPsynbeta (Q05825), Vha68-1 (P48602), Vha68-2 (Q27331)
- Drosophila virilis (Fruit fly): ATPsynbeta (Q24751)
- Ectopseudomonas mendocina (strain ymp) (Pseudomonas mendocina): atpA (A4Y189), atpD (A4Y187)
- Edwardsiella ictaluri (strain 93-146): atpA (C5BF38), atpD (C5BF40)
- Ehrlichia canis (strain Jake): atpA (Q3YT21), atpD (Q3YS09)
- Ehrlichia chaffeensis (strain ATCC CRL-10679 / Arkansas): atpA (Q2GHX3), atpD (Q2GGP9)
- Ehrlichia ruminantium (strain Gardel): atpA (Q5FF66), atpD (Q5FGY3)
- Ehrlichia ruminantium (strain Welgevonden): atpA (Q5HC95), atpD (Q5HB71)
- Ehrlichia sennetsu (strain ATCC VR-367 / Miyayama) (Neorickettsia sennetsu): atpA (Q2GER5), atpD (Q2GD08)
- Elaeis oleifera (American oil palm) (Corozo oleifera): atpB (Q9BA69)
- Elusimicrobium minutum (strain Pei191): atpA (B2KEX0)
- Emiliania huxleyi (Coccolithophore) (Pontosphaera huxleyi): atpA (Q4G397), atpB (Q4G3C8)
- Encephalitozoon cuniculi (strain GB-M1) (Microsporidian parasite): VMA1 (Q8SQU9)

This is EC 7.1.2.2, H(+)-transporting two-sector ATPase.
Other names: ATP synthase; chloroplast ATPase; F0F1-ATPase; F1-ATPase; FoF1-ATPase; H(+)-transporting ATPase; H(+)-transporting ATP synthase; mitochondrial ATPase
Class: Translocases (EC 7.-.-.-) > Catalysing the translocation of hydrons (EC 7.1.-.-) > Hydron translocation linked to the hydrolysis of a nucleoside triphosphate (EC 7.1.2.-)
Comments:
- A multisubunit non-phosphorylated ATPase that is involved in the transport of ions.
- Large enzymes of mitochondria, chloroplasts and bacteria with a membrane sector (Fo, Vo, Ao) and a cytoplasmic-compartment sector (F1, V1, A1).
- The F-type enzymes of the inner mitochondrial and thylakoid membranes act as ATP synthases.
- All of the enzymes included here operate in a rotational mode, where the extramembrane sector (containing 3 alpha- and 3 beta-subunits) is connected via the delta-subunit to the membrane sector by several smaller subunits.
- Within this complex, the gamma- and epsilon-subunits, as well as the 9-12 c subunits rotate by consecutive 120 degree angles and perform parts of ATP synthesis.
- This movement is driven by the H(+) electrochemical potential gradient.
- The V-type (in vacuoles and clathrin-coated vesicles) and A-type (archaeal) enzymes have a similar structure but, under physiological conditions, they pump H(+) rather than synthesize ATP.
- Formerly EC 3.6.1.34 and EC 3.6.3.14. (part 1 of 3)
